Corpus Luteum Cyst
Organism: Homo sapiens
Source: DisGeNet, disease

Members (34):
- AGTR2, AMELY, ANG, ATP6V0D2, C1QB, CACNB3, CDH3, CFD, COL11A1, CYP17A1, FGD2, GABRA1, GKN1, GPR34, IARS2, IHH, MADCAM1, MAGOHB, MFAP2, MS4A1, NFKB1, NMT2, NR2F1, NXPH2, PEX14, PRKN, PTGER4, PTGS1, RPL5, SFRP4, TIMD4, TMBIM4, TMEM59L, TMOD1